Neighborhoods Study methods diagram
The Neighborhoods Study: Examining the social exposome in Alzheimer's disease and related dementias. Grace C. George, et al. Alzheimers Dement. 2025 Nov;21(11). PMC12613078, F3

The Neighborhoods Study methods diagram. Description of TNS workflow from left to right, describing how data from NACC and ADRCs flow through UW School of Medicine and Public Health processing through secure data sources. Life‐course residential histories are geocoded to generate life‐course ADI measures for each participant, which are de‐identified and disseminated through NACC. ‡ Brain Bank Donor Cohort. ‡‡ Living Cohort. The Neighborhoods Study Methods Diagram. 1UDS data elements to be used in this study include participants NACC IDs, demographic characteristics (name, age, sex and race/ethnicity, education, income, occupation, decedent next of kin name and address, behavioral risk factors, physiological indicators, social risk factors, objective measures of cognitive function and clinical diagnosis). 2Neuroimaging data include MRI, amyloid PET411, and tau PET scans. Donor ante mortem raw neuroimaging data (where available). 3Demographic data collected from sites include name, age, sex and race/ethnicity, education, income, occupation, decedent next of kin name and address if available, behavioral risk factors, physiological indicators, social risk factors, objective measures of cognitive function and clinical diagnosis. 4After IRB approval and the completion and execution of a DUA, eligible participants are identified and consent to be contacted in one of two ways, according to local ADRC policies and practices: direct contact or opt in. 5The Historical Archive Research Team uses public data tracing methodologies based on standard genealogical research and unstructured records abstraction methods to create detailed life‐course residential histories for each subject. See Melcher et al.12 6The study uses mail survey methodology as its means of data collection for living cohort participants. The surveys are administered securely by the UW–Madison Survey Center. 7 To calculate historical ADI scores, we use publicly available data, including US Census and American Community Survey data. ADIs have been constructed to cover the years 1910 to the present, weighting the poverty, education, housing, and employment indicators for a given time period of interest using factor score coefficients derived from factor analysis. 8Expo‐AD: developed under The Neighborhoods Study (NIH/NIA R01AG070883) administrative supplement, Expo‐AD offers a novel collaborative infrastructure of contextual exposure for future social‐biological phenotypic evaluation, providing a potential pathway to new therapeutics. Directly responsive to the NIA mission, Expo‐AD provides a shared framework of contextual exposure for social‐biological phenotypic assessment, linking metrics of lifetime contextual exposure to well‐characterized, harmonized ADRD‐focused bioresources, including neuroimaging and brain bank data. Expo‐AD is unparalleled in its harmonization of clinical, neuropathologic, and imaging characterization of ADRD and ability to provide a foundation for robust multi‐factor phenotypic risk assessment of social‐biological interactions and their mechanisms, including future "omics" work. AD, Alzheimer's disease; ADI, Area Deprivation Index; ADRC, Alzheimer's Disease Research Center; ADRD, Alzheimer's disease and related dementia; DUA, data use agreement; IRB, institutional review board; MRI, magnetic resonance imaging; NACC, National Alzheimer's Coordinating Center; NIA, National Institute on Aging; PET, positron emission tomography; TNS, The Neighborhoods Study; UDS, Uniform Data Set; UW, University of Wisconsin
